TRIM46 (tripartite motif containing 46)
Signalling relations curated in SPIKE. Organism: Homo sapiens.

Interacts with: AK5 (IP) [PMID 16169070]; UBE2Z (Y2H) [PMID 19549727]